L-Aspartate exchange in an organism that the file does not name
Subsystem of OptFlux repository model iAK692, a genome-scale metabolic model of an organism that the file does not name. It holds 2 reactions.

- L-aspartate [cytosol] <-> L-aspartate [extra_organism]. L-aspartate transport via diffusion (extracellular to periplasm), no gene assigned. Closed in the default model.
Boundary reactions, extra_organism, closed by default: L-aspartate.